Pathway: peptidyl-diphthamide biosynthesis
Organism: Candida albicans (strain SC5314 / ATCC MYA-2876) (Yeast)

Class: Protein modification

Member: 2-(3-amino-3-carboxypropyl)histidine synthase subunit 2-2, gene CAALFM_C400490WA, UniProt A0A1D8PL26
  Cofactors: [4Fe-4S] cluster
  Location: Cytoplasm
  Function: Required for the first step of diphthamide biosynthesis, a post-translational modification of histidine which occurs in elongation factor 2. DPH1 and DPH2 transfer a 3-amino-3-carboxypropyl (ACP) group from S-adenosyl-L-methionine (SAM) to a histidine residue, the reaction is assisted by a reduction system comprising DPH3 and a NADH-dependent reductase, predominantly CBR1 (By similarity). Facilitates the reduction of the catalytic iron-sulfur cluster found in the DPH1 subunit (By similarity).
  Evidence for the pathway: by similarity
Member: Diphthine methyl ester synthase 2, gene CAALFM_C503700CA, UniProt P0CU37, EC 2.1.1.314
  2-[(3S)-amino-3-carboxypropyl]-L-histidyl-[translation elongation factor 2] + 4 S-adenosyl-L-methionine = diphthine methyl ester-[translation elongation factor 2] + 4 S-adenosyl-L-homocysteine + 3 H(+) [RHEA:42652]
  Location: Cytoplasm
Member: NADH-cytochrome b5 reductase 1, gene CBR1 (CAALFM_C405450CA), UniProt Q59P03, EC 1.6.2.2
  2 Fe(III)-[cytochrome b5] + NADH = 2 Fe(II)-[cytochrome b5] + NAD(+) + H(+) [RHEA:46680]
  2 Fe(3+)-[Dph3] + NADH => 2 Fe(2+)-[Dph3] + NAD(+) + H(+) [RHEA:71231]
  Cofactors: FAD
  Location: Mitochondrion outer membrane; Single-pass membrane protein
  Function: NADH-dependent reductase for DPH3 and cytochrome b5. Required for the first step of diphthamide biosynthesis, a post-translational modification of histidine which occurs in elongation factor 2. DPH1 and DPH2 transfer a 3-amino-3-carboxypropyl (ACP) group from S-adenosyl-L-methionine (SAM) to a histidine residue, the reaction is assisted by a reduction system comprising DPH3 and a NADH-dependent reductase, predominantly CBR1. By reducing DPH3, also involved in the formation of the tRNA wobble base modification mcm5s 2U (5-methoxycarbonylmethyl-2-thiouridine), mediated by the elongator complex. The cytochrome b5/NADH cytochrome b5 reductase electron transfer system supports the catalytic activity of several sterol biosynthetic enzymes.
  Evidence for the pathway: by similarity
Member: 2-(3-amino-3-carboxypropyl)histidine synthase subunit 1, gene DPH1 (CAALFM_C205840WA), UniProt Q59MG1, EC 2.5.1.108
  L-histidyl-[translation elongation factor 2] + S-adenosyl-L-methionine = 2-[(3S)-amino-3-carboxypropyl]-L-histidyl-[translation elongation factor 2] + S-methyl-5'-thioadenosine + H(+) [RHEA:36783]
  Cofactors: [4Fe-4S] cluster
  Location: Cytoplasm
Member: 2-(3-amino-3-carboxypropyl)histidine synthase subunit 2-1, gene DPH2 (CAALFM_C400690CA), UniProt Q59SJ9
  Cofactors: [4Fe-4S] cluster
  Location: Cytoplasm
  Function: Required for the first step of diphthamide biosynthesis, a post-translational modification of histidine which occurs in elongation factor 2. DPH1 and DPH2 transfer a 3-amino-3-carboxypropyl (ACP) group from S-adenosyl-L-methionine (SAM) to a histidine residue, the reaction is assisted by a reduction system comprising DPH3 and a NADH-dependent reductase, predominantly CBR1 (By similarity). Facilitates the reduction of the catalytic iron-sulfur cluster found in the DPH1 subunit (By similarity).
  Evidence for the pathway: by similarity
Member: Diphthine methyl ester synthase 1, gene DPH5 (CAALFM_C503640WA), UniProt Q59NX9, EC 2.1.1.314
  2-[(3S)-amino-3-carboxypropyl]-L-histidyl-[translation elongation factor 2] + 4 S-adenosyl-L-methionine = diphthine methyl ester-[translation elongation factor 2] + 4 S-adenosyl-L-homocysteine + 3 H(+) [RHEA:42652]
  Location: Cytoplasm
Member: Diphthamide biosynthesis protein 4, gene JJJ3 (CAALFM_C201060CA), UniProt Q5AD49
  Location: Cytoplasm. Nucleus
  Function: Required for the first step of diphthamide biosynthesis, the transfer of 3-amino-3-carboxypropyl from S-adenosyl-L-methionine to a histidine residue. Diphthamide is a post-translational modification of histidine which occurs in elongation factor 2 (By similarity).
